Smchd1 (MGI:MGI:1921605)
Organism: Mus musculus
Type: Gene Ontology causal activity model

Annotated activities:
- Smchd1 acts causally upstream of or within inactivation of paternal X chromosome by genomic imprinting (occurs in trophoblast giant cell; occurs in placenta) [mutant phenotype: PMID 18425126, PMID 23754746]
- Smchd1 acts causally upstream of or within obsolete DNA methylation on cytosine within a CG sequence (part of random inactivation of X chromosome (occurs in embryo)) [mutant phenotype: PMID 18425126, PMID 23754746]
- Smchd1 acts causally upstream of or within obsolete DNA methylation on cytosine within a CG sequence (part of autosome genomic imprinting) [mutant phenotype: PMID 23754746]
Other statements:
- Smchd1 (located in Barr body) [direct assay: PMID 18425126]